MNXR172712: L-iditol 2-dehydrogenase

Reaction: NADH (MNXM10) + Unknown (MNXM1104963) = 1-deoxy-1-amino-Sorbitol (MNXM1100117) + NAD(+) (MNXM8)
Not balanced or not checked.
EC numbers: 1.1.1.14 (L-iditol 2-dehydrogenase)

The same reaction in each source database:
- SABIO-RK 14905: NAD+ + 1-deoxy-1-amino-Sorbitol = Unknown + NADH + H+
